Proposed mechanisms involved in the increase of SMN expression induced by ERK inhibition in the spinal cord of severe SMA-like mice
Shift from Extracellular Signal-Regulated Kinase to AKT/cAMP Response Element-Binding Protein Pathway Increases Survival-Motor-Neuron Expression in Spinal-Muscular-Atrophy-Like Mice and Patient Cells. Julien Branchu, et al. J Neurosci. 2013 Mar 6;33(10):4280-4294. PMC6704952, Figure 9

Proposed mechanisms involved in the increase of SMN expression induced by ERK inhibition in the spinal cord of severe SMA-like mice. A, Activation profile of ERK/Elk-1 and AKT/CREB signaling pathways in lumbar spinal cord of vehicle-treated SMA-like mice compared with control. Large characters indicate activated molecules. B, Activation profile of ERK/Elk-1 and AKT/CREB signaling pathways in lumbar spinal cord of U0126-treated SMA-like mice compared with vehicle-treated SMA-like mice. Large characters indicate activated molecules.

Automatic matches of the figure's words to Homo sapiens gene names (unchecked): MICE, ELK1, SMN2
